Organism: Mus musculus
Source: iPTMnet
Note: the organism is that of the substrates

Substrates (phosphorylation sites) (1):
- Cdk4 (cyclin dependent kinase 4): T172 (UniProt); PMID 8139570

Enzyme: CAK
